A biochemical reaction

[Equation]
2-Hydroxyglutarate + FAD <=> 2-Oxoglutarate + FADH2

[Compounds]
  FAD (C00016, C27H33N9O15P2)
  2-Oxoglutarate (C00026, C5H6O5)
  FADH2 (C01352, C27H35N9O15P2)
  2-Hydroxyglutarate (C02630, C5H8O5)

[Substrate-product pairs]
  2-Oxoglutarate / 2-Hydroxyglutarate (RC00031)
  FAD / FADH2 (RC00126)

[Pathways]
  Butanoate metabolism (map00650)
  Metabolic pathways (map01100)

This reaction is 2-hydroxyglutarate:(acceptor) 2-oxidoreductase.
KEGG reaction R03534

[Enzymes]
  L-2-hydroxyglutarate dehydrogenase (EC 1.1.99.2)

[Orthologs]
  2-hydroxyglutarate dehydrogenase (L2HGDH, K00109): human L2HGDH; Arabidopsis AT3G56840

[Cross-references]
  RHEA: 25264
